PHKG2 (Homo sapiens): relations recorded in HumanCyc
These relations were computed from reaction records, so a cited paper may support only one of the underlying steps.

PHKG2 catalyses a step that follows the step catalysed by DNM1; DNM1L; DNM2; DNM3; LHPP; LSG1; MTG1; NAXD [PMID 21994945]; NOCT [PMID 31147539]; NTPCR [PMID 17291528]; PPA1; PPA2; PRUNE1.
PHKG2 catalyses a step that precedes the step catalysed by GDPGP1 [PMID 21507950]; PGM1 [PMID 2533352]; PGM2 [PMID 2533352]; PGM2L1; UGP2 [PMID 8631325].
PHKG2 controls consumption of hydrogenphosphate.
PHKG2 controls production of alpha-D-glucose 1-phosphate(2-).